Pathway figure: [LM5]Strategies for treatment of traumatic central nervous system (CNS) injuries
Paper: Targeting mTOR as a novel therapeutic strategy for traumatic CNS injuries. Aruni S. Arachchige Don, et al. Drug Discov Today. ;17(15-16):861-868. PMC3411916, F3
Text mining of the figure suggests these Homo sapiens genes: MTOR, PTEN, TSC1, TSC2, SOCS3
Text mining of the figure suggests these Mus musculus genes: Mtor, Pten, Tsc1, Tsc2, Socs3

Caption: [LM5]Strategies for treatment of traumatic central nervous system (CNS) injuries. (a) The phosphatidylinositol 3-kinase (PI3K)–Akt–mammalian target of rapamycin (mTOR) pathway. (b) The Janus kinase/signal transducer and activator of transcription (JAK---STAT) pathway. Abbreviations: PTEN, phosphatase and tensin homolog deleted on chromosome ten; RTK, XXX[LM6]; SOCS3, suppressor of cytokine signaling 3; TSC1/2, tuberous sclerosis protein 1/2.
